Reaction: L-proline + L-serine = Ser-Pro + H2O
Mass and charge balanced.

The same reaction in each source database:
- SABIO-RK: H2O + Ser-Pro = Serine + Proline

Names: Xaa-Pro dipeptidase
EC numbers: 3.4.13.9 (Xaa-Pro dipeptidase)
Source identifiers: SABIO-RK 12812
MetaNetX MNXR131515
